TP53I3
Type: protein
Organism: Homo sapiens
Identifier: Q53FA7
Protein name: Quinone oxidoreductase PIG3

Curated causal relations that act on it:
1. KDM4B (Lysine-specific demethylase 4B) represses the expression of TP53I3 by transcriptional regulation (indirect).
  Evidence (PMID 28073943; Homo sapiens, HCT-116 cell): JMJD2B induction attenuates the transcription of key p53 transcriptional targets including p21, PIG3 and PUMA, and this modulation is dependent on the catalytic capacity of JMJD2B.